A human gene variant entry

## Variations
mutations; OmimVar: 173510

## Networks
Efferocytosis (nt06535)

## Diseases
CD36 deficiency (H01108)
Coronary artery disease (H01742)

Name of this variant: CD36 mutation
KEGG variant 948v1, Homo sapiens
Type: Loss of function
Gene: CD36  CD36 molecule (CD36 blood group)

## References
Xu X et al. Variants of CD36 gene and their association with CD36 protein expression in platelets. Blood Transfus 12:557-64 (2014) doi:10.2450/2014.0209-13
Ma X et al. A common haplotype at the CD36 locus is associated with high free fatty acid levels and increased cardiovascular risk in Caucasians. Hum Mol Genet 13:2197-205 (2004) doi:10.1093/hmg/ddh233
